Data on one enzyme class from the literature (BRENDA) (part 1 of 5)

Tamaki, N.; Aoyama, H.; Kubo, K.; Ikeda, T.; Hama, T. Purification and properties of beta-alanine aminotransferase from rabbit liver (1982), J. Biochem., 92, 1009-1017.
Organisms: Oryctolagus cuniculus
Substrates and products: 4-aminobutanoate + 2-oxoglutarate <=> 4-oxobutanoate + L-glutamate
Source tissue: liver

Tamaki, N.; Fujimoto, S.; Mizota, C.; Kikugawa, M. Identity of beta-alanine-oxo-glutarate aminotransferase and L-beta-aminoisobutyrate aminotransferase in rat liver (1987), Biochim. Biophys. Acta, 925, 238-240.
Organisms: Rattus norvegicus
Substrates and products: 4-aminobutanoate + 2-oxoglutarate <=> 4-oxobutanoate + L-glutamate; beta-alanine + 2-oxoglutarate -> malonic semialdehyde + L-glutamate; L-3-aminoisobutanoate + 2-oxoglutarate -> ?
Cofactors: pyridoxal 5'-phosphate
KM: 1.05 mM for beta-Alanine; 2.72 mM for L-3-aminoisobutanoate
Source tissue: liver

Schousboe, A.; Wu, J.Y.; Roberts, E. Purification and characterization of the 4-aminobutyrate--2,ketoglutarate transaminase from mouse brain (1973), Biochemistry, 12, 2868-2873.
Organisms: Mus musculus
Natural substrates and products: 4-aminobutanoate + 2-oxoglutarate -> 4-oxobutanoate + L-glutamate (involved in gamma-aminobutyrate metabolism)
Substrates and products: 3-aminoisobutanoate + 2-oxoglutarate <=> L-glutamate + 3-oxoisobutanoate (transamination at 55% the rate of 4-aminobutanoate); 4-aminobutanoate + 2-oxoglutarate <=> 4-oxobutanoate + L-glutamate (specific for 2-oxoglutarate; product: i.e. succinic semialdehyde + L-Glu); 5-aminopentanoate + 2-oxoglutarate -> L-glutamate + 5-oxopentanoate (transamination at 48% the rate of 4-aminobutanoate); beta-alanine + 2-oxoglutarate <=> malonic semialdehyde + L-glutamate (effective amino group donor); DL-3-hydroxy-4-aminobutanoate + 2-oxoglutarate <=> L-glutamate + 3-hydroxy-4-oxobutanoate; overview; no amino acceptors are oxaloacetate, pyruvate; no amino acceptors are 2-oxobutyrate, phenylpyruvate, alpha-ketoadipate
Cofactors: pyridoxal 5'-phosphate
Inhibitors (-): Aminooxyacetate
KM: 0.13-0.27 mM for 2-oxoglutarate (37°C, pH 8.0); 1.1 mM for 4-aminobutanoate (37°C, pH 8.0)
Specific activity: 5 µmol/min/mg (37°C, pH 8.0)
Localisation: mitochondrion
Source tissue: brain
Molecular weight: 109000 Da (high speed sedimentation equilibrium centrifugation)
pH optimum: 8.1
pH range: 6.9-8.8 (about half-maximal activity at pH 6.9 and 8.8)
Stability: freeze-thawing slightly inactivates
Storage: -20°C, protected with 2-aminoethylisothiouronium bromide hydrobromide and pyridoxal phosphate, several months

Choi, S.Y.; Kim, D.S. Catalytic and structural properties of 4-aminobutyrate aminotransferase (1991), Han'guk Saenghwa Hak Hoe Chi, 24, 508-514.
Organisms: Sus scrofa
Substrates and products: 4-aminobutanoate + 2-oxoglutarate <=> 4-oxobutanoate + L-glutamate; 5-aminopentanoate + 2-oxoglutarate -> L-glutamate + 5-oxopentanoate; beta-alanine + 2-oxoglutarate <=> malonic semialdehyde + L-glutamate
Cofactors: pyridoxal 5'-phosphate
Inhibitors (-): Lysyl reagents (2-oxoglutarate protects); SH-group reagents (2-oxoglutarate protects)
Source tissue: brain

Tunnicliff, G.; Youngs, T.L. Competitive inhibition of mouse brain gamma-aminobutyrate aminotransferase by ATP (1989), Proc. Soc. Exp. Biol. Med., 192, 11-15.
Organisms: Mus musculus
Substrates and products: 4-aminobutanoate + 2-oxoglutarate <=> 4-oxobutanoate + L-glutamate
Inhibitors (-): ADP (reversible); Aminooxyacetate; ATP (reversible); GDP (reversible)
Ki: 3.7 mM for ATP
Localisation: mitochondrion
Source tissue: brain
Purification: partial

Schousboe, A.; Wu, J.Y.; Roberts, E. Subunit structure and kinetic properties of 4-aminobutyrate-2-ketoglutarate transaminase purified from mouse brain (1974), J. Neurochem., 23, 1189-1195.
Organisms: Mus musculus
Substrates and products: 4-aminobutanoate + 2-oxoglutarate <=> 4-oxobutanoate + L-glutamate
Inhibitors (-): 2-oxoadipic acid; 3-Mercaptopropionic acid; acetic acid; adipic acid; Ba2+ (order of decreasing inhibitory potency: Hg2+, Cd2+, Cu2+, Co2+, Ba2+, Sr2+, Ni2+, Mn2+, Ca2+, Mg2+); Butyric acid; Ca2+ (order of decreasing inhibitory potency: Hg2+, Cd2+, Cu2+, Co2+, Ba2+, Sr2+, Ni2+, Mn2+, Ca2+, Mg2+); Cd2+ (order of decreasing inhibitory potency: Hg2+, Cd2+, Cu2+, Co2+, Ba2+, Sr2+, Ni2+, Mn2+, Ca2+, Mg2+); Co2+ (order of decreasing inhibitory potency: Hg2+, Cd2+, Cu2+, Co2+, Ba2+, Sr2+, Ni2+, Mn2+, Ca2+, Mg2+); Cu2+ (order of decreasing inhibitory potency: Hg2+, Cd2+, Cu2+, Co2+, Ba2+, Sr2+, Ni2+, Mn2+, Ca2+, Mg2+); dioxan (5% v/v); Divalent metal ions (with decreasing efficiency: Hg2+, Cd2+, Co2+, Ba2+, Sr2+, Ni2+, Mn2+, Ca2+, Mg2+); ethanol (10% v/v, weak); glutamic acid; HgCl2 (strong, 50% inhibition at 0.007 mM); hydrazine; hydroxylamine; methanol (10% v/v, weak); Mg2+ (order of decreasing inhibitory potency: Hg2+, Cd2+, Cu2+, Co2+, Ba2+, Sr2+, Ni2+, Mn2+, Ca2+, Mg2+); Mn2+ (order of decreasing inhibitory potency: Hg2+, Cd2+, Cu2+, Co2+, Ba2+, Sr2+, Ni2+, Mn2+, Ca2+, Mg2+); Ni2+ (order of decreasing inhibitory potency: Hg2+, Cd2+, Cu2+, Co2+, Ba2+, Sr2+, Ni2+, Mn2+, Ca2+, Mg2+); p-chloromercuribenzoate (strong); pimelic acid; propionic acid; SH-group reagents; Sr2+ (order of decreasing inhibitory potency: Hg2+, Cd2+, Cu2+, Co2+, Ba2+, Sr2+, Ni2+, Mn2+, Ca2+, Mg2+)
Ki: 0.013 mM for 3-Mercaptopropionic acid
Source tissue: brain
Subunits: dimer (1 * 53000 + 1 * 58000, SDS-PAGE)
Molecular weight: 53000 Da (1 * 53000 + 1 * 58000, SDS-PAGE); 58000 Da (1 * 53000 + 1 * 58000, SDS-PAGE)

Bloch-Tardy, M.; Rolland, B.; Gonnard, P. Pig brain 4-aminobutyrate 2-ketoglutarate transaminase. Purification, kinetics and physical properties (1974), Biochimie, 56, 823-832.
Organisms: Sus scrofa
Substrates and products: 4-aminobutanoate + 2-oxoglutarate <=> 4-oxobutanoate + L-glutamate
KM: 1.3-1.5 mM for 2-oxoglutarate; 3.3-4.8 mM for 4-aminobutanoate
Source tissue: brain
Subunits: dimer (brain enzyme, SDS- or SDS/urea-PAGE)
Molecular weight: 105000 Da (gel filtration)
pH optimum: pI: 5.9; 8.7

Buu, N.T.; van Gelder, N.M. Differences in biochemical properties of gamma-aminobutyric acid aminotransferase from synaptosome-enriched and cytoplasmic mitochondria-enriched subcellular fractions of mouse brain (1974), Can. J. Physiol. Pharmacol., 52, 674-680.
Organisms: Mus musculus
Substrates and products: 4-aminobutanoate + 2-oxoglutarate <=> 4-oxobutanoate + L-glutamate
Inhibitors (-): 3-Chloro-4-aminobutanoate; 3-Phenyl-4-aminobutanoate; 6-Azathymine; 6-Azauracil (63% inhibition at 1 mM, reversible by dialysis, not by pyridoxal phosphate addition)
Localisation: mitochondrion; synaptosome
Source tissue: brain
pH optimum: 7 (mitochondrial enzyme); 8 (synaptosomal enzyme)

Cooper, A.J.L. Glutamate-gamma-aminobutyrate transaminase (1985), Methods Enzymol., 113, 80-82.
Organisms: Homo sapiens, Mus musculus, Oryctolagus cuniculus, Rattus norvegicus, Sus scrofa
Natural substrates and products: 4-aminobutanoate + 2-oxoglutarate -> 4-oxobutanoate + L-glutamate (key-reaction of gamma-aminobutyrate(GABA)-shunt or bypass) [Mus musculus, Homo sapiens, Rattus norvegicus, Sus scrofa, Oryctolagus cuniculus]
Substrates and products: 3-aminoisobutanoate + 2-oxoglutarate <=> L-glutamate + 3-oxoisobutanoate [Mus musculus, Sus scrofa]; 4-aminobutanoate + 2-oxoglutarate <=> 4-oxobutanoate + L-glutamate [Mus musculus, Homo sapiens, Rattus norvegicus, Sus scrofa, Oryctolagus cuniculus]; 5-aminopentanoate + 2-oxoglutarate -> L-glutamate + 5-oxopentanoate [Mus musculus, Sus scrofa]; 6-aminohexanoate + 2-oxoglutarate -> L-glutamate + 6-oxohexanoate [Mus musculus, Sus scrofa]; beta-alanine + 2-oxoglutarate <=> malonic semialdehyde + L-glutamate [Mus musculus, Homo sapiens, Rattus norvegicus, Sus scrofa, Oryctolagus cuniculus]; DL-3-hydroxy-4-aminobutanoate + 2-oxoglutarate <=> L-glutamate + 3-hydroxy-4-oxobutanoate [Mus musculus, Sus scrofa]
Localisation: mitochondrion [Mus musculus, Homo sapiens, Rattus norvegicus, Sus scrofa]
Source tissue: brain [Mus musculus, Homo sapiens, Rattus norvegicus, Sus scrofa, Oryctolagus cuniculus]; liver [Rattus norvegicus, Sus scrofa, Oryctolagus cuniculus]

Buzenet, A.M.; Fages, C.; Bloch-Tardy, M.; Gonnard, P. Purification and properties of 4-aminobutyrate 2-ketoglutarate aminotransferase from pig liver (1978), Biochim. Biophys. Acta, 522, 400-411.
Organisms: Sus scrofa
Natural substrates and products: 4-aminobutanoate + 2-oxoglutarate -> 4-oxobutanoate + L-glutamate (key-reaction of gamma-aminobutyrate(GABA)-shunt or bypass); 4-aminobutanoate + 2-oxoglutarate -> 4-oxobutanoate + L-glutamate (involved in beta-alanine metabolism)
Substrates and products: 3-aminoisobutanoate + 2-oxoglutarate <=> L-glutamate + 3-oxoisobutanoate (transamination at 14% the rate of 4-aminobutanoate); 4-aminobutanoate + 2-oxoglutarate <=> 4-oxobutanoate + L-glutamate; 5-aminopentanoate + 2-oxoglutarate -> L-glutamate + 5-oxopentanoate (transamination at 85% the rate of 4-aminobutanoate); beta-alanine + 2-oxoglutarate <=> malonic semialdehyde + L-glutamate (effective amino group donor); DL-3-hydroxy-4-aminobutanoate + 2-oxoglutarate <=> L-glutamate + 3-hydroxy-4-oxobutanoate (transamination at 20% the rate of 4-aminobutanoate); overview
Inhibitors (-): 2-oxoglutarate
KM: 0.7 mM for 2-oxoglutarate (37°C); 1.1 mM for 4-aminobutanoate (37°C)
Specific activity: 1.8-3.5 µmol/min/mg (37°C)
Source tissue: liver
Subunits: dimer (2 * 55000, liver enzyme, SDS-PAGE)
Molecular weight: 55000 Da (2 * 55000, liver enzyme, SDS-PAGE); 105000 Da (gel filtration); 110000 Da (liver enzyme, gel filtration)
pH optimum: pI: 5.9 and 6.35 (isozyme II), pI: 6.1 and 6.3 (isozyme I); 8.7 (isozyme II); 8.8 (isozyme I)
Purification: cationic (I) and anionic (II) form

Maître, M.; Ciesielski, L.; Cash, C.; Mandel, P. Comparison of the structural characteristics of the 4-aminobutyrate:2-oxoglutarate transaminases from rat and human brain, and of their affinities for certain inhibitors (1978), Biochim. Biophys. Acta, 522, 385-399.
Organisms: Homo sapiens, Rattus norvegicus
Substrates and products: 4-aminobutanoate + 2-oxoglutarate <=> 4-oxobutanoate + L-glutamate [Homo sapiens, Rattus norvegicus]; beta-alanine + 2-oxoglutarate <=> malonic semialdehyde + L-glutamate [Homo sapiens, Rattus norvegicus]
Inhibitors (-): Branched-chain fatty acids [Homo sapiens, Rattus norvegicus]
Specific activity: 2.5 µmol/min/mg (38°C, pH 8.6) [Rattus norvegicus]; 4.9 µmol/min/mg [Homo sapiens]; 4.9 µmol/min/mg (38°C, pH 8.6) [Rattus norvegicus]
Source tissue: brain [Homo sapiens, Rattus norvegicus]
Subunits: dimer (2 * 57000, SDS-PAGE) [Homo sapiens]; dimer (2 * 57000, SDS-PAGE with or without DTT or urea) [Rattus norvegicus]
Molecular weight: 57000 Da (2 * 57000, SDS-PAGE) [Homo sapiens]; 57000 Da (2 * 57000, SDS-PAGE with or without DTT or urea) [Rattus norvegicus]; 105000 Da [Rattus norvegicus]
pH optimum: 8.5 [Homo sapiens, Rattus norvegicus]; 8.5-8.6 [Rattus norvegicus]
Thermal stability: 55 °C (rapid inactivation) [Rattus norvegicus]; 55 °C (slow inactivation) [Homo sapiens]

Tunnicliff, G.; Ngo, T.T.; Rojo-Ortega, J.M.; Barbeau, A. The inhibition by substrate analogues of gamma-aminobutyrate aminotransferase from mitochondria of different subcellular fractions of rat brain (1977), Can. J. Biochem., 55, 479-484.
Organisms: Rattus norvegicus
Substrates and products: 4-aminobutanoate + 2-oxoglutarate <=> 4-oxobutanoate + L-glutamate; beta-alanine + 2-oxoglutarate <=> malonic semialdehyde + L-glutamate
Inhibitors (-): 2,4-diaminobutanoate (kinetics); Aminooxyacetate (kinetics)
Ki: 0.008 mM for 2,4-diaminobutanoate (synaptosomal enzyme, pH 8.0); 0.013 mM for 2,4-diaminobutanoate (cytoplasmic enzyme, pH 8.0)
KM: 6.5 mM for 4-aminobutanoate (mitochondrial enzyme); 6.5 mM for 4-aminobutanoate (pH 8.0); 53 mM for 4-aminobutanoate (synaptosomal enzyme, pH 8.0)
Localisation: mitochondrion; synaptosome
Source tissue: brain

Cash, C.; Maître, M.; Ciesielski, L.; Mandel, P. Purification and partial characterisation of 4-aminobutyrate 2-ketoglutarate transaminase from human brain (1974), FEBS Lett., 47, 199-203.
Organisms: Homo sapiens
Substrates and products: 4-aminobutanoate + 2-oxoglutarate <=> 4-oxobutanoate + L-glutamate; beta-alanine + 2-oxoglutarate <=> malonic semialdehyde + L-glutamate
KM: 0.4 mM for 4-aminobutanoate; 1 mM for 2-oxoglutarate
Specific activity: 4 µmol/min/mg
Localisation: mitochondrion
Source tissue: brain
pH optimum: 8.6
Temperature optimum: 50 °C
Temperature range: 35-70 °C (about half-maximal activity at 35°C and 70°C)
Thermal stability: 50-60 °C (slow decrease of activity, rapid inactivation above 60°C)

Tamaki, N.; Kubo, K.; Aoyama, H.; Funatsuka, A. Inhibitory effect of 6-azauracil on purified rabbit liver 4-aminobutyrate aminotransferase (1983), J. Biochem., 93, 955-959.
Organisms: Oryctolagus cuniculus
Substrates and products: 4-aminobutanoate + 2-oxoglutarate <=> 4-oxobutanoate + L-glutamate; beta-alanine + 2-oxoglutarate <=> malonic semialdehyde + L-glutamate
Inhibitors (-): 2-oxoglutarate; 2-Thiouracil (weak); 5-Diazouracil (weak); 5-fluorouracil (weak); 5-Iodouracil (84% inhibition at 1 mM); 5-Nitrouracil (weak); 5-Thiouracil (weak); Aminooxyacetate (99% inhibition at 1 mM); beta-Alanine (not); cycloserine (90% inhibition at 1 mM); D-cycloserine; gabaculine (98% inhibition at 1 mM); glyoxylate (weak); no inhibition by 6-azauridine, 6-azauridine 5'-phosphate, uracil, (iso)orotic acid, cytosine, thymine, dihydrothymine, 2-thiocytosine, thiourea; not inhibitory: 5-aminouracil; oxalacetate; pyruvate
KM: 0.13-0.27 mM for 2-oxoglutarate (37°C, pH 7.3); 18 mM for beta-Alanine
Source tissue: liver
Renaturation: enzyme inhibited by 6-azauracil is reactivated by dialysis but not by addititon of pyridoxal 5'-phosphate

Maître, M.; Ciesielski, L.; Cash, C.; Mandel, P. Purification and studies on some properties of the 4-aminobutyrate: 2-oxoglutarate transaminase from rat brain (1975), Eur. J. Biochem., 52, 157-169.
Organisms: Rattus norvegicus
Substrates and products: 4-aminobutanoate + 2-oxoglutarate <=> 4-oxobutanoate + L-glutamate
Inhibitors (-): 2-oxoglutarate; Succinic semialdehyde (substrate inhibition)
Ki: 0.00018 mM for 2-oxoglutarate (38°C, pH 8.5); 0.0066 mM for Succinic semialdehyde (38°C, pH 8.5)
KM: kinetic study; pH-dependence of kinetic data; 4 mM for 4-aminobutanoate (38°C, pH 8.5); 5.5 mM for 2-oxoglutarate (38°C, pH 8.5)
Specific activity: 10 µmol/min/mg (38°C, pH 8.5)
Localisation: mitochondrion
Source tissue: brain
Subunits: dimer (2 * 57000, SDS-PAGE with or without DTT or urea)
Molecular weight: 57000 Da (2 * 57000, SDS-PAGE with or without DTT or urea); 103000 Da (PAGE); 105000 Da (gel filtration); 107000 Da (calculated from amino acid composition)
pH optimum: pI: 6.8; 8.5
pH range: 7.4-9 (about half-maximal activity at pH 7.4 and about 90% of maximal activity at pH 9); 8-9.2 (about 50% of maximal activity at pH 9.2); 8-9.2 (about half-maximal activity at pH 8)
Temperature optimum: 45 °C
Temperature range: 30-55 °C (about half-maximal activity at 30°C and 55°C)
Thermal stability: 35 °C (t1/2: 3 h); 50 °C (3 h, 80% loss of activity); 55 °C (3 h, inactivation)

Jeffery, D.; Rutherford, D.M.; Witzman, P.D.J.; Lunt, G.G. Purification and partial characterization of 4-aminobutyrate:2-oxoglutarate aminotransferase from sheep brain and locust ganglia (1988), Biochem. J., 249, 795-799.
Organisms: Ovis aries, Schistocerca gregaria
Substrates and products: 4-aminobutanoate + 2-oxoglutarate <=> 4-oxobutanoate + L-glutamate [Ovis aries, Schistocerca gregaria]
Cofactors: pyridoxal 5'-phosphate [Ovis aries, Schistocerca gregaria]
Inhibitors (-): 2,4-diaminobutanoate (not) [Ovis aries, Schistocerca gregaria]; gabaculine [Ovis aries, Schistocerca gregaria]; no inhibition by 3-aminopropane-1-sulfonic acid, isoguvacine (i.e. 1,2,3,4-tetrahydro-1-methyl-3-pyridine carboxylic acid), baclofen (i.e. beta-(aminomethyl)-4-chlorobenzenepropanoic acid), bicuculline, picrotoxin, Schistocerca gregaria: antiserum against sheep enzyme [Schistocerca gregaria]; Muscimol (i.e. 5-(aminomethyl)-3-isoxazolol) [Ovis aries, Schistocerca gregaria]
KM: 0.22 mM for 2-oxoglutarate (pH 8.5) [Ovis aries]; 0.27 mM for 2-oxoglutarate (pH 8.5) [Schistocerca gregaria]; 0.79 mM for 4-aminobutanoate (pH 8.5) [Schistocerca gregaria]; 2.2-2.3 mM for 4-aminobutanoate [Ovis aries]; 2.2-2.3 mM for 4-aminobutanoate (pH 8.5) [Schistocerca gregaria]
kcat: 13.2 s-1 for 4-aminobutanoate [Ovis aries]
Specific activity: 4.1 µmol/min/mg [Ovis aries]; 4.36 µmol/min/mg [Schistocerca gregaria]
Localisation: mitochondrion [Schistocerca gregaria]
Source tissue: brain [Ovis aries]; ganglion (supraoesophageal) [Schistocerca gregaria]
Subunits: dimer (2 * 50000, SDS-PAGE) [Ovis aries]
Molecular weight: 50000 Da (2 * 50000, SDS-PAGE) [Ovis aries]; 97000 Da (gel filtration) [Ovis aries, Schistocerca gregaria]
pH optimum: pI: 5.5 [Ovis aries]; pI: 6.7 [Schistocerca gregaria]

Markovic-Housley, Z.; Schirmer, T.; Fol, B.; Jansonius, J.N.; De Biase, D.; John, R.A. Crystallization and preliminary X-ray analysis of gamma-aminobutyric acid transaminase (1990), J. Mol. Biol., 214, 821-823.
Organisms: Sus scrofa
Substrates and products: 4-aminobutanoate + 2-oxoglutarate <=> 4-oxobutanoate + L-glutamate
Source tissue: liver
Subunits: dimer (alpha2, liver enzyme, crystallization data)
Molecular weight: 110100 Da (liver enzyme, crystallographic data)

Kwon, O.S.; Park, J.; Churchich, J.E. Brain 4-aminobutyrate aminotransferase. Isolation and sequence of a cDNA encoding the enzyme (1992), J. Biol. Chem., 267, 7215-7216.
Organisms: Sus scrofa
Natural substrates and products: 4-aminobutanoate + 2-oxoglutarate -> 4-oxobutanoate + L-glutamate (key-reaction of gamma-aminobutyrate(GABA)-shunt or bypass)
Substrates and products: 4-aminobutanoate + 2-oxoglutarate <=> 4-oxobutanoate + L-glutamate; beta-alanine + 2-oxoglutarate <=> malonic semialdehyde + L-glutamate
Cofactors: pyridoxal 5'-phosphate (requirement, bound to lysine-residue 330)
Source tissue: brain
Cloning: cDNA clone isolation and sequence determination

Kaneko, M.; Fujimoto, S.; Kikugawa, M.; Tamaki, N. Irreversible inhibition of D-3-aminoisobutyrate-pyruvate aminotransferase by gabaculine (1990), FEBS Lett., 276, 115-118.
Organisms: Rattus norvegicus
Substrates and products: 4-aminobutanoate + 2-oxoglutarate <=> 4-oxobutanoate + L-glutamate; beta-alanine + 2-oxoglutarate <=> malonic semialdehyde + L-glutamate
Cofactors: pyridoxal 5'-phosphate
Inhibitors (-): gabaculine
Source tissue: liver

Lippert, B.; Metcalf, B.W.; Jung, M.J.; Casara, P. 4-Amino-hex-5-enoic acid, a selective catalytic inhibitor of 4-aminobutyric-acid aminotransferase in mammalian brain (1977), Eur. J. Biochem., 74, 441-445.
Organisms: Pseudomonas fluorescens, Rattus norvegicus
Reaction and mechanism: 4-aminobutanoate + 2-oxoglutarate = succinate semialdehyde + L-glutamate (mechanism) [Rattus norvegicus, Pseudomonas fluorescens]
Substrates and products: 4-aminobutanoate + 2-oxoglutarate <=> 4-oxobutanoate + L-glutamate [Rattus norvegicus, Pseudomonas fluorescens]
Cofactors: pyridoxal 5'-phosphate [Rattus norvegicus, Pseudomonas fluorescens]
Inhibitors (-): 4-Amino-hex-5-enoic acid (substrate analogue, irreversible, in vitro and in vivo) [Rattus norvegicus]
Source tissue: brain [Rattus norvegicus]; liver [Rattus norvegicus]

Rando, R.R.; Bangerter, F.W. The irreversible inhibition of mouse brain gamma-aminobutyric acid (GABA)-alpha-ketoglutaric acid transaminase by gabaculine (1976), J. Am. Chem. Soc., 98, 6762-6764.
Organisms: Mus musculus
Reaction and mechanism: 4-aminobutanoate + 2-oxoglutarate = succinate semialdehyde + L-glutamate (mechanism)
Substrates and products: 4-aminobutanoate + 2-oxoglutarate <=> 4-oxobutanoate + L-glutamate
Cofactors: pyridoxal 5'-phosphate
Inhibitors (-): gabaculine (i.e. 5-amino-1,3-cyclohexadienylcarboxylate, ir, kinetics; not its tert-butylcarbamate derivative)
Source tissue: brain

Fowler, L.J.; John, R.A. Active-site-directed irreversible inhibition of rat brain 4-aminobutyrate aminotransferase by ethanolamine O-sulphate in vitro and in vivo (1972), Biochem. J., 130, 569-573.
Organisms: Rattus norvegicus
Substrates and products: 4-aminobutanoate + 2-oxoglutarate <=> 4-oxobutanoate + L-glutamate
Cofactors: pyridoxal 5'-phosphate
Inhibitors (-): ethanolamine O-sulfate (active-site directed, ir, in vitro and in vivo, kinetics)
Ki: 0.0044 mM for ethanolamine O-sulfate (37°C, pH 8.4)
Source tissue: brain

Der Garabedian, P.A.; Lotti, A.M.; Vermeersch, J.J. 4-Aminobutyrate:2-oxoglutarate aminotransferase from Candida. Purification and properties (1986), Eur. J. Biochem., 156, 589-596.
Organisms: Candida guilliermondii var. membranaefaciens, Candida guilliermondii var. membranaefaciens Y43
Reaction and mechanism: 4-aminobutanoate + 2-oxoglutarate = succinate semialdehyde + L-glutamate (mechanism) [Candida guilliermondii var. membranaefaciens]
Substrates and products: 4-aminobutanoate + 2-oxoglutarate <=> 4-oxobutanoate + L-glutamate (best substrate) [Candida guilliermondii var. membranaefaciens, Candida guilliermondii var. membranaefaciens Y43]; 5-aminopentanoate + 2-oxoglutarate -> L-glutamate + 5-oxopentanoate (transamination at 45% the rate of 4-aminobutanoate) [Candida guilliermondii var. membranaefaciens, Candida guilliermondii var. membranaefaciens Y43]; 6-aminohexanoate + 2-oxoglutarate -> L-glutamate + 6-oxohexanoate (transamination at 27% the rate of 4-aminobutanoate) [Candida guilliermondii var. membranaefaciens, Candida guilliermondii var. membranaefaciens Y43]; beta-alanine + 2-oxoglutarate <=> malonic semialdehyde + L-glutamate (poor substrate) [Candida guilliermondii var. membranaefaciens, Candida guilliermondii var. membranaefaciens Y43]; no substrates are L-aminovalerate, L-norleucine, straight alpha-amino acids, diamino acids [Candida guilliermondii var. membranaefaciens, Candida guilliermondii var. membranaefaciens Y43]
Inhibitors (-): 2-aminobutanoate [Candida guilliermondii var. membranaefaciens]; 2-oxoglutarate [Candida guilliermondii var. membranaefaciens]; alpha-alanine [Candida guilliermondii var. membranaefaciens]; beta-Alanine [Candida guilliermondii var. membranaefaciens]; Butyric acid [Candida guilliermondii var. membranaefaciens]; propionic acid [Candida guilliermondii var. membranaefaciens]
Ki: 0.002 mM for Butyric acid [Candida guilliermondii var. membranaefaciens]; 0.003 mM for propionic acid [Candida guilliermondii var. membranaefaciens]; 0.033 mM for 2-aminobutanoate [Candida guilliermondii var. membranaefaciens]; 0.0355 mM for beta-Alanine [Candida guilliermondii var. membranaefaciens]; 0.039 mM for alpha-alanine [Candida guilliermondii var. membranaefaciens]
KM: 1.5 mM for 2-oxoglutarate [Candida guilliermondii var. membranaefaciens]; 2.2-2.3 mM for 4-aminobutanoate [Candida guilliermondii var. membranaefaciens]
Specific activity: 52.33 µmol/min/mg [Candida guilliermondii var. membranaefaciens]
Localisation: cytoplasm [Candida guilliermondii var. membranaefaciens]
Molecular weight: 107000 Da (gel filtration) [Candida guilliermondii var. membranaefaciens]
pH optimum: pI: 5.7 [Candida guilliermondii var. membranaefaciens]; 7.8-8 (at 35°C) [Candida guilliermondii var. membranaefaciens]
Temperature optimum: 45 °C [Candida guilliermondii var. membranaefaciens]
Temperature range: 25-45 °C (linear increase, above 45°C rapid decrease) [Candida guilliermondii var. membranaefaciens]
Thermal stability: 2-oxoglutarate protects against heat inactivation, better than pyridoxal phosphate [Candida guilliermondii var. membranaefaciens]; 42 °C (up to, at least 10 min stable) [Candida guilliermondii var. membranaefaciens]; 46 °C (up to, at least 10 min stable in the presence of pyridoxal phosphate) [Candida guilliermondii var. membranaefaciens]; 50 °C (up to, at least 10 min stable in the presence of 2-oxoglutarate) [Candida guilliermondii var. membranaefaciens]
Stability: 2-oxoglutarate protects against heat inactivation, better than pyridoxal phosphate [Candida guilliermondii var. membranaefaciens]

Aurich, H. Uber die beta-Alanin-alpha-Ketoglutarat-Transaminase aus Neurospora crassa (1961), Hoppe-Seyler's Z. Physiol. Chem., 326, 25-33.
Organisms: Neurospora crassa
Substrates and products: 4-aminobutanoate + 2-oxoglutarate <=> 4-oxobutanoate + L-glutamate; beta-alanine + 2-oxoglutarate <=> malonic semialdehyde + L-glutamate; no amino acceptors are oxaloacetate, pyruvate
Cofactors: pyridoxal 5'-phosphate
Source tissue: mycelium
pH optimum: 7-8 (mitochondrial enzyme)
Temperature optimum: 30-35 °C
Temperature range: 20-40 °C (about half-maximal activity at 20°C and 40°C)

Scott, E.M.; Jacoby, W.B. Soluble gamma-aminobutyric-glutamic transaminase from Pseudomonas fluorescens (1959), J. Biol. Chem., 234, 932-936.
Organisms: Pseudomonas fluorescens
Natural substrates and products: 4-aminobutanoate + 2-oxoglutarate -> 4-oxobutanoate + L-glutamate (inducible enzyme)
Substrates and products: 4-aminobutanoate + 2-oxoglutarate <=> 4-oxobutanoate + L-glutamate; overview; no amino acceptors are oxaloacetate, pyruvate; no substrate: lysine; no amino acceptors are ketomalonic acid, alpha-ketoisovaleric acid; aspartate, L-2,4-diaminoglutarate, alanine, D-glutamate or malonic semialdehyde cannot replace L-glutamate or succinic semialdehyde in the reverse reaction
Cofactors: pyridoxal 5'-phosphate (no activation by addition of pyridoxal phosphate, but sensitive to carbonyl reagents)
Inhibitors (-): hydroxylamine; KCN
Specific activity: 3.4 µmol/min/mg
Localisation: soluble
pH optimum: 8.6-9 (at 25°C)
pH range: 8-9.2 (about half-maximal activity at pH 8); 8-9.2 (about 60% of maximal activity at pH 9.2)
pH stability: 6.5-7.5 (below and above, rapid inactivation)
Storage: -20°C, several months
Purification: partial

Yonaha, K.; Toyama, S. gamma-Aminobutyrate:alpha-ketoglutarate aminotransferase from Pseudomonas sp. F-126: purification, crystallization, and enzymologic properties (1980), Arch. Biochem. Biophys., 200, 156-164.
Organisms: Pseudomonas sp., Pseudomonas sp. F-126
Natural substrates and products: 4-aminobutanoate + 2-oxoglutarate -> 4-oxobutanoate + L-glutamate (key-reaction of gamma-aminobutyrate(GABA)-shunt or bypass) [Pseudomonas sp., Pseudomonas sp. F-126]
Substrates and products: 4-aminobutanoate + 2-oxoglutarate <=> 4-oxobutanoate + L-glutamate [Pseudomonas sp., Pseudomonas sp. F-126]; 4-aminobutanoate + glyoxylate <=> 4-oxobutanoate + glycine (at 16% of the activity of 2-oxoglutarate) [Pseudomonas sp., Pseudomonas sp. F-126]; 4-aminobutanoate + pyruvate <=> 4-oxobutanoate + alanine (at 7% of the activity of 2-oxoglutarate) [Pseudomonas sp., Pseudomonas sp. F-126]; cadaverine + 2-oxoglutarate <=> L-glutamate + ? (poor amino donor) [Pseudomonas sp.]; D-lysine + 2-oxoglutarate <=> L-glutamate + 5-aminopentanal (poor amino donor) [Pseudomonas sp.]; DL-ornithine + 2-oxoglutarate -> L-glutamate + 4-methyl-2-oxopentanoate (poor amino donor) [Pseudomonas sp.]; hypotaurine + 2-oxoglutarate <=> L-glutamate + 2-oxoethanesulfinic acid (poor amino donor) [Pseudomonas sp.]; no substrates are taurine, 3-aminopropane sulfonate, glycine [Pseudomonas sp., Pseudomonas sp. F-126]; putrescine + 2-oxoglutarate <=> L-glutamate + 4-aminobutanal (poor amino donor) [Pseudomonas sp.]
Cofactors: pyridoxal 5'-phosphate [Pseudomonas sp.]
Inhibitors (-): 3-Methyl-2-benzothiazolone hydrazone hydrochloride [Pseudomonas sp.]; Aminooxyacetate [Pseudomonas sp.]; carbonyl reagents [Pseudomonas sp.]; Cu2+ [Pseudomonas sp.]; D-cycloserine [Pseudomonas sp.]; D-penicillamine [Pseudomonas sp.]; DL-cysteine [Pseudomonas sp.]; gabaculine [Pseudomonas sp.]; HgCl2 [Pseudomonas sp.]; hydrazine [Pseudomonas sp.]; hydroxylamine [Pseudomonas sp.]; monoiodoacetate (not) [Pseudomonas sp.]; no inhibition by chelating agents, non-substrate L- or D-amino acids, metal ions [Pseudomonas sp.]; p-chloromercuribenzoate [Pseudomonas sp.]; phenylhydrazine [Pseudomonas sp.]; SH-group reagents (2-mercaptoethanol or DTT reactivates) [Pseudomonas sp.]
KM: 2.8 mM for 2-oxoglutarate (pH 8.0, 37°C) [Pseudomonas sp.]; 3.3-4.8 mM for 4-aminobutanoate (pH 8.0, 37°C) [Pseudomonas sp.]
Specific activity: 46.8 µmol/min/mg [Pseudomonas sp.]
Localisation: soluble [Pseudomonas sp.]
Molecular weight: 176000-178000 Da (gel filtration, sedimentation equilibrium centrifugation) [Pseudomonas sp.]
pH optimum: 8.5-9 [Pseudomonas sp.]
pH range: 6.5-11 (no activity above or below) [Pseudomonas sp.]
Temperature optimum: 60 °C [Pseudomonas sp.]
Temperature range: 30-60 °C (linear increase, above 65°C rapid decrease) [Pseudomonas sp.]
pH stability: 6-10 (15 min stable, 37°C) [Pseudomonas sp.]
Thermal stability: pyridoxal phosphate protects against heat inactivation [Pseudomonas sp.]; 37 °C (15 min stable, pH 6-10) [Pseudomonas sp.]; 60 °C (up to, at least 15 min stable, pH 8) [Pseudomonas sp.]; 65 °C (above, 15 min, inactivation) [Pseudomonas sp.]; 70 °C (15 min stable in the presence of pyridoxal phosphate) [Pseudomonas sp.]
Stability: pyridoxal phosphate protects against heat inactivation [Pseudomonas sp.]
Purification: F-126 [Pseudomonas sp.]
Renaturation: after inhibition by carbonyl reagents or sulfhydryl reagents enzyme may be reactivated by incubation with pyridoxal 5-phosphate or thiol reagents [Pseudomonas sp.]

Enzyme: EC 2.6.1.19: 4-aminobutyrate-2-oxoglutarate transaminase.
Synonyms: 4-aminobutyrate aminotransferase, 4-aminobutyrate-2-ketoglutarate aminotransferase, 4-aminobutyrate-2-oxoglutarate aminotransferase, 4-aminobutyrate-2-oxoglutarate transaminase, 4-aminobutyric acid 2-ketoglutaric acid aminotransferase, 4-aminobutyric acid aminotransferase, ABAT, aminobutyrate aminotransferase, aminobutyrate transaminase, aminotransferase, aminobutyrate, beta-alanine aminotransferase, beta-alanine transaminase, beta-alanine-oxoglutarate aminotransferase, beta-alanine-oxoglutarate transaminase, GABA aminotransferase, GABA transaminase, GABA transferase, GABA-2-oxoglutarate aminotransferase, GABA-2-oxoglutarate transaminase, GABA-alpha-ketoglutarate aminotransferase, GABA-alpha-ketoglutarate transaminase, GABA-alpha-ketoglutaric acid transaminase, GABA-alpha-oxoglutarate aminotransferase, GABA-AT, GABA-oxoglutarate aminotransferase, GABA-oxoglutarate transaminase, GABA-T, GABA-T1, GABA-T2, GABA-T3, GABA-transaminase, GABA:2-oxoglutarate aminotransferase, GABAT, GabT, gamma-aminobutyrate aminotransaminase, gamma-aminobutyrate aminotransferase, gamma-aminobutyrate transaminase, gamma-aminobutyrate transaminases, gamma-aminobutyrate-alpha-ketoglutarate aminotransferase, gamma-aminobutyrate-alpha-ketoglutarate transaminase, gamma-aminobutyrate: GABA transaminase, gamma-aminobutyrate:alpha-oxoglutarate aminotransferase, gamma-aminobutyric acid aminotransferase, gamma-aminobutyric acid pyruvate transaminase, gamma-aminobutyric acid transaminase, gamma-aminobutyric acid-2-oxoglutarate transaminase, gamma-aminobutyric acid-alpha-ketoglutarate transaminase, gamma-aminobutyric acid-alpha-ketoglutaric acid aminotransferase, gamma-aminobutyric transaminase, glutamate-succinic semialdehyde transaminase, homotaurine:2-oxoglutarate aminotransferase, MdGABA-T1, MdGABA-T2, Osl2, pollen-pistil incompatibility 2, Pop2, SkUga1p
BRENDA pathways: C4 and CAM-carbon fixation; aspartate and asparagine metabolism; glutamate and glutamine metabolism; lysine metabolism; proline metabolism
MetaCyc pathways: 4-aminobutanoate degradation I; 4-aminobutanoate degradation II; 4-aminobutanoate degradation III; 4-aminobutanoate degradation IV; 4-aminobutanoate degradation V; C4 photosynthetic carbon assimilation cycle, NAD-ME type; C4 photosynthetic carbon assimilation cycle, PEPCK type; GABA shunt I; GABA shunt II; L-Ndelta-acetylornithine biosynthesis; L-arginine degradation I (arginase pathway); L-arginine degradation VI (arginase 2 pathway); L-arginine degradation XIII (reductive Stickland reaction); L-asparagine degradation III (mammalian); L-aspartate biosynthesis; L-aspartate degradation I; L-citrulline biosynthesis; L-glutamate degradation II; L-lysine degradation I; L-lysine degradation III; L-lysine degradation IV; L-lysine degradation VI; L-lysine degradation X; L-ornithine biosynthesis II; L-proline biosynthesis III (from L-ornithine); TCA cycle VIII (Chlamydia); anaerobic energy metabolism (invertebrates, cytosol); beta-alanine degradation I; beta-alanine degradation III; homotaurine degradation; malate/L-aspartate shuttle pathway; nicotine degradation I (pyridine pathway); nylon-6 oligomer degradation; putrescine degradation I
KEGG pathways: Alanine, aspartate and glutamate metabolism; Arginine and proline metabolism; Biosynthesis of secondary metabolites; Butanoate metabolism; Carbon fixation in photosynthetic organisms; Lysine degradation; Microbial metabolism in diverse environments; Propanoate metabolism; beta-Alanine metabolism
Schousboe 1973, Protein: Swiss albino
Buu 1974, Protein: two isozymes, mitochondrial GABA-T and synaptosomal GABA-T
Jeffery 1988, Protein: locust [Schistocerca gregaria]
Der Garabedian 1986, Protein: Y43 [Candida guilliermondii var. membranaefaciens, Candida guilliermondii var. membranaefaciens Y43]
Aurich 1961, Protein: wild-type strain 3a6A
Yonaha 1980, Protein: F-126 [Pseudomonas sp., Pseudomonas sp. F-126]